Ortholog: junctional adhesion molecule 2
KEGG ortholog K06735
Symbol: JAM2, CD322

[Pathways]
Cell adhesion molecules (map04514)
IgSF CAM signaling (map04517)
Tight junction (map04530)
Leukocyte transendothelial migration (map04670)
Epithelial cell signaling in Helicobacter pylori infection (map05120)

[Diseases]
Familial idiopathic basal ganglia calcification (H01574)

[Functional classification]
KEGG Orthology (KO) > Brite Hierarchies > Protein families: signaling and cellular processes > Cell adhesion molecules
KEGG Orthology (KO) > Brite Hierarchies > Protein families: signaling and cellular processes > CD molecules
Cell adhesion molecules > Immunoglobulin superfamily > CTX family
CD molecules > Proteins

[Genes in model organisms]
Homo sapiens (human): JAM2
Mus musculus (house mouse): Jam2
Rattus norvegicus (rat): Jam2
Danio rerio (zebrafish): jam2a, jam2b

[References]
Palmeri D et al. Vascular endothelial junction-associated molecule, a novel member of the immunoglobulin superfamily, is localized to intercellular boundaries of endothelial cells. J Biol Chem 275:19139-45 (2000) doi:10.1074/jbc.M003189200
